tdo (ZFIN:ZDB-GENE-070117-2434)
Organism: Danio rerio
Type: Gene Ontology causal activity model

Annotated activities:
- ZDB-GENE-070117-2434 acts causally upstream of or within developmental pigmentation [mutant phenotype: PMID 9007256]